Pathway figure: Intestinal Mucosal Barrier in Autoimmune Disease: A Potential Target
Paper: The Role of Intestinal Mucosal Barrier in Autoimmune Disease: A Potential Target. Jia An, et al. Front Immunol. 2022;13:871713. PMC9284064, F2
Candidate Homo sapiens genes, from OCR of the figure and alias matching: MYD88, CXCR3, EGFR

Caption: (A) The regulation mechanism of the intestinal mucosal barrier. Under normal circumstances the intestinal mucosal barrier depends on the normal zonulin pathway, intestinal microbiome and Toll-like receptors signal pathway. TLRs can regulate the differentiation, proliferation and maturation of intestinal epithelial cells, zonulin reversibly regulates tight junctions via zonulin pathway and the intestinal microbiome regulates the normal microecological environment, which interacts with each other to guarantee the normal intestinal mucosal barrier function. (B) Under abnormal conditions, bacterial antigens and disordered intestinal microbiome make the TLR signaling pathway abnormal, and the latter destroys the intestinal epithelial cells. At the same time, it can also increase the production of zonulin to promote the zonulin pathway and lead to the destruction of tight junctions ultimately. Bacterial antigens and intestinal microbiome enter into the intestinal lamina propria through the intestinal epithelial cells to interact with immune cells leading to the production of inflammatory factors and abnormal antibodies, which enter the blood circulation and finally enter the body tissues to promote the development of diseases. EGFR: epidermal growth factor receptor; PAR2: protease-activated receptor 2.
